Pathway figure: Understanding the Emerging Link Between Circadian Rhythm, Nrf2 Pathway, and Breast Cancer to Overcome Drug Resistance
Paper: Understanding the Emerging Link Between Circadian Rhythm, Nrf2 Pathway, and Breast Cancer to Overcome Drug Resistance. Supriya Bevinakoppamath, et al. Front Pharmacol. 2021;12:719631. PMC8807567, F2
Text mining of the figure suggests these Homo sapiens genes: RBX1, KEAP1, CUL3, BMAL1, GPX2, TXNRD1, GBE1, G6PD, IL1B

Caption: Regulation of Keap1/Nrf2/ARE pathway by BMAL1. Nrf2 is constitutively produced in the cell; however, in the absence of environmental stress, Nrf2 is sequestered in the cytoplasm by binding to an inhibitory protein, Keap1, which promotes continuous ubiquitinylation. Keap1 serves as a bridge between Nrf2 and the Cul3-Rbx1 E3 ubiquitin ligase. Cellular stress leads to modification of reactive cysteines within Keap1 that induces conformational changes resulting in Nrf2 stabilization. Here BMAL1 binds to the antioxidant response element through the E-box element present on the Nrf2 promoter leading to the transcription of Nrf2 and stabilization of the same. The NRF2 protein then translocates into the nucleus. There, it forms a heterodimer with other transcription regulators, such as small Maf proteins. The NRF2-sMaf complex binds to the ARE-containing genes in the nucleus involved in detoxification, anti-oxidation, anti-inflammation, and metabolism. The deficiency of BMAL1 disrupts the circadian rhythm of the Nrf2 pathway leading to cellular damage. Abbreviations: ARE, Antioxidant response element; BMAL1, Bone Muscle Arnt-like protein-1; Cul3-Rbx1 E3 ubiquitin ligase, Cullin 3-Ring box1 E3 ubiquitin ligase; E-box, Enhancer Box; G6pd, Glucose-6-phosphate Dehydrogenase; Gpx2, Glutathione Peroxidase 2; Gsts, Glutathione S-Transferase; IL-6, Interleukin-6; IL-1b, Interleukin 1 beta; Keap1, Kelch-like ECH-associated protein 1; NRF2, Nuclear factor erythroid 2-related factor 2; Nqo1, (NAD(P)H Quinone Dehydrogenase 1); sMaf, Small musculoaponeurotic fibrosarcoma; Txnrd1, Thioredoxin Reductase 1; Ub, Ubiquitin.
